Organism: Homo sapiens
Source: TRRUST v2
Content: regulatory links found by sentence-based text mining and checked by hand

Activated targets (11):
- CALB1 (calbindin 1): PMID 1317496
- CD14 (CD14 molecule): PMID 16402404
- CDH1 (cadherin 1): PMID 22213313
- CDKN1B (cyclin dependent kinase inhibitor 1B): PMID 16518840
- CST5 (cystatin D): PMID 19662683
- CXCL8 (C-X-C motif chemokine ligand 8): PMID 9431991, 24250750
- CYP3A4 (cytochrome P450 family 3 subfamily A member 4): PMID 11723248, 12147248, 19712670, 11991950, 15205382, 15358113, 18400206, 22939842
- HOXA10 (homeobox A10): PMID 15905361
- NCOR1 (nuclear receptor corepressor 1): PMID 23098689
- TNFRSF21 (TNF receptor superfamily member 21): PMID 12520529
- TPT1 (tumor protein, translationally-controlled 1): PMID 19815065

Repressed targets (10):
- EGFR (epidermal growth factor receptor): PMID 16087726, 15218361
- IL10 (interleukin 10): PMID 20691220
- PTH (parathyroid hormone): PMID 17095575, 7489414
- IGFBP3 (insulin like growth factor binding protein 3): PMID 23770368, 14963110
- CYP7A1 (cytochrome P450 family 7 subfamily A member 1): PMID 19106115, 20371703
- IL12B (interleukin 12B): PMID 21310195
- IL2 (interleukin 2): PMID 7565732
- IL6 (interleukin 6): PMID 11050002
- DKK4 (dickkopf Wnt signaling pathway inhibitor 4): PMID 18408752
- SKP2 (S-phase kinase associated protein 2): PMID 16883603

Targets reported both ways (1):
- CYP24A1 (cytochrome P450 family 24 subfamily A member 1): PMID 23463632, 9687155, 19244278, 19429444, 21763285

Targets, direction not stated (20):
- AMH (anti-Mullerian hormone): PMID 19056816
- ASAP2 (ArfGAP with SH3 domain, ankyrin repeat and PH domain 2): PMID 23999061
- BGLAP (bone gamma-carboxyglutamate protein): PMID 20227497
- BHLHE40 (basic helix-loop-helix family member e40): PMID 23220548
- CAMP (cathelicidin antimicrobial peptide): PMID 15985530
- CDKN1A (cyclin dependent kinase inhibitor 1A): PMID 23087083
- CYP1A1 (cytochrome P450 family 1 subfamily A member 1): PMID 22837390
- CYP3A5 (cytochrome P450 family 3 subfamily A member 5): PMID 22939842
- CYP3A7 (cytochrome P450 family 3 subfamily A member 7): PMID 15358113
- DDIT4 (DNA damage inducible transcript 4): PMID 21123297
- ERBB2 (erb-b2 receptor tyrosine kinase 2): PMID 10765127
- FOXP3 (forkhead box P3): PMID 22529297
- HLA-DRB1 (major histocompatibility complex, class II, DR beta 1): PMID 19956544
- PHB1 (prohibitin 1): PMID 16849588, 17207617
- PLD1 (phospholipase D1): PMID 17433303
- PODXL (podocalyxin like): PMID 23548800
- PRL (prolactin): PMID 10406465
- TLR10 (toll like receptor 10): PMID 24373795
- TRPV6 (transient receptor potential cation channel subfamily V member 6): PMID 17293108, 20227497, 22563729
- UCP1 (uncoupling protein 1): PMID 23906633

Transcription factor: VDR (vitamin D receptor)
